Reaction: UDP + beta-D-Galactosyl-1,3-(N-acetyl-beta-D-glucosaminyl-1,6)-N-acetyl-D- galactosaminyl-R = UDP-N-acetyl-alpha-D-glucosamine + beta-D-Galactosyl-1,3-N-acetyl-D-galactosaminyl-R
Not balanced or not checked.
Compounds:
- UDP (MNXM1102128; chebi:58223), C9H11N2O12P2, charge -3, SMILES O=C1C=CN([C@@H]2O[C@H](COP(=O)([O-])OP(=O)([O-])[O-])[C@@H](O)[C@H]2O)C(=O)N1
- beta-D-Galactosyl-1,3-(N-acetyl-beta-D-glucosaminyl-1,6)-N-acetyl-D- galactosaminyl-R (MNXM739584; seedM:cpd02983), C22H37N2O16*, charge 0, SMILES [*]O[C@H]1O[C@H](CO[C@@H]2O[C@H](CO)[C@@H](O)[C@H](O)[C@H]2NC(C)=O)[C@H](O)[C@H](O[C@@H]2O[C@H](CO)[C@H](O)[C@H](O)[C@H]2O)[C@H]1NC(C)=O
- UDP-N-acetyl-alpha-D-glucosamine (MNXM1104529; chebi:57705), C17H25N3O17P2, charge -2, SMILES CC(=O)N[C@H]1[C@@H](OP(=O)([O-])OP(=O)([O-])OC[C@H]2O[C@@H](N3C=CC(=O)NC3=O)[C@H](O)[C@@H]2O)O[C@H](CO)[C@@H](O)[C@@H]1O
- beta-D-Galactosyl-1,3-N-acetyl-D-galactosaminyl-R (MNXM730674; seedM:cpd12605), C14H24NO11*, charge 0, SMILES [*]O[C@H]1O[C@H](CO)[C@H](O)[C@H](O[C@@H]2O[C@H](CO)[C@H](O)[C@H](O)[C@H]2O)[C@H]1NC(C)=O

The same reaction in each source database:
- ModelSEED: UDP-N-acetylglucosamine + beta-D-Galactosyl-1,3-N-acetyl-D-galactosaminyl-R = UDP + beta-D-Galactosyl-1,3-(N-acetyl-beta-D-glucosaminyl-1,6)-N-acetyl-D- galactosaminyl-R

Names: UDP-N-acetyl-D-glucosamine:O-glycosyl-glycoprotein (N-acetyl-D-glucosamine to N-acetyl-D-galactosamine of beta-D-galactosyl-1,3-N-acetyl-D-galactosaminyl-R) beta-1,6-N-acetyl-D-glucosaminyltransferase; (N-acetyl-D-glucosamine to N-acetyl-D-galactosamine of; R04575; beta-1,6-N-acetyl-D-glucosaminyltransferase; beta-D-galactosyl-1,3-N-acetyl-D-galactosaminyl-R); beta-1,3-galactosyl-O-glycosyl-glycoprotein beta-1,6-N-acetylglucosaminyltransferase
EC numbers: 2.4.1.102 (beta-1,3-galactosyl-O-glycosyl-glycoprotein beta-1,6-N-acetylglucosaminyltransferase)
Source identifiers: ModelSEED rxn06731
MetaNetX MNXR148808
